MNXR99790: reaction in the MetaNetX namespace

Reaction: 2 UDP + L2n2bdl4n4m2masn = 2 UDP-alpha-D-galactose + N2bdl4n4m2masn
Not balanced or not checked.
Compounds:
- UDP (MNXM1102128; chebi:58223), C9H11N2O12P2, charge -3, SMILES O=C1C=CN([C@@H]2O[C@H](COP(=O)([O-])OP(=O)([O-])[O-])[C@@H](O)[C@H]2O)C(=O)N1
- L2n2bdl4n4m2masn (MNXM164877; biggM:l2n2bdl4n4m2masn)
- UDP-alpha-D-galactose (MNXM1104754; chebi:66914), C15H22N2O17P2, charge -2, SMILES O=C1C=CN([C@@H]2O[C@H](COP(=O)([O-])OP(=O)([O-])O[C@H]3O[C@H](CO)[C@H](O)[C@H](O)[C@H]3O)[C@@H](O)[C@H]2O)C(=O)N1
- N2bdl4n4m2masn (MNXM164987; biggM:n2bdl4n4m2masn)

The same reaction in each source database:
- BiGG G14N19g: 2 H+ + 2 UDP C9H11N2O12P2 + L2n2bdl4n4m2masn[g] = 2 UDPgalactose + N2bdl4n4m2masn[g]
